OptFlux repository model iAP358: Thiamine metabolism
Organism: an organism that the file does not name
4 reactions.

reaction | equation | compartment | EC | gene rule | PMID
thiD | ATP + 4-amino-2-methyl-5-phosphomethylpyrimidine => ADP + 4-amino-2-methyl-5-diphosphomethylpyrimidine | cytoplasm | - | - | -
thiE | 4-amino-2-methyl-5-diphosphomethylpyrimidine + 4-methyl-5-(2- phosphoethyl)-thiazole => thiamin monophosphate + diphosphate | cytoplasm | - | - | -
thiD | ATP + 4-amino-2-methyl-5-phosphomethylpyrimidine => ADP + 4-amino-2-methyl-5-diphosphomethylpyrimidine | cytoplasm | - | - | -
thiM | ATP + 4-methyl-5-(2-hydroxyethyl)-thiazole => ADP + 4-methyl-5-(2- phosphoethyl)-thiazole | cytoplasm | - | - | -